Organism: Homo sapiens
Source: CORUM
Cell line: vascular smooth muscle cells
Purification: coimmunoprecipitation; fluorescence microscopy
Reference: PMID 12065324

Subunits (4):
- NCF1 (neutrophil cytosolic factor 1): Neutrophil cytosol factor 1
- CYBA (cytochrome b-245 alpha chain): Cytochrome b-245 light chain
- NCF2 (neutrophil cytosolic factor 2): Neutrophil cytosol factor 2
- CYBB (cytochrome b-245 beta chain): Cytochrome b-245 heavy chain

Complex: NADPH oxidase
Under unstimulated conditions, the multidomain regulatory subunits, NCF1, NCF2 and NCF4, exist in the cytosol as a complex. Upon stimulation, NCF1 (p47phox) undergoes phosphorylation, and the entire complex subsequently translocates to the membrane and associates with cyt b558 (CYBA and CYBB) to form the active oxidase. The complex presumably also contains NCF4, but this was not experimentally shown.
Synonyms: CYBA-CYBB-NCF1-NCF2 complex
Functions: superoxide anion generation; NADPH oxidase complex
